Caption: Synthetic Pathway for Compounds (1–24)
Paper: Mercaptobenzimidazole-Based 1,3-Thaizolidin-4-ones as Antidiabetic Agents: Synthesis, In Vitro α-Glucosidase Inhibition Activity, and Molecular Docking Studies. Sher Ali Khan, et al. ACS Omega. 2022 Aug 16;7(32):28041-28051. PMC9386811, S1
Pathway figure: Synthetic Pathway for Compounds (1–24)
